Lipid metabolism regulation in the retina enabled by cerkl Drer
Organism: Danio rerio
Type: Gene Ontology causal activity model
Gene products: cerkl

Activities:
1. activity of cerkl [PMID 42023663]
   is causally upstream of or within retinal metabolic process [PMID 42023663]